Pathway figure: Transcriptional Memory in Taraxacum mongolicum in Response to Long-Term Different Grazing Intensities
Paper: Transcriptional Memory in Taraxacum mongolicum in Response to Long-Term Different Grazing Intensities. Yalin Wang, et al. Plants (Basel). 2022 Sep;11(17):2251. PMC9460496, F9
Text mining of the figure suggests these Homo sapiens genes: FES, PC, C6

Caption: The DEGs about photosynthesis pathway and photosynthesis-antenna proteins in two grazing treatments. Blue blocks mean down-regulated genes in light grazing treatment vs non-grazing treatment, dark blue blocks represent down-regulated genes in heavy grazing treatment vs non-grazing treatment, dark red blocks indicate up-regulated genes in heavy grazing treatment vs non-grazing treatment, red blocks mean up-regulated co-expression genes in light grazing treatment vs non-grazing treatment and heavy grazing treatment vs non-grazing treatment.
